SynGO synapse annotation of Rps9
GO-CAM causal activity model. Organism: Mus musculus.
Rationale: The supplemental table S1 contains proteins identified in the PSD preparation (Synaptic junctional protein preparation). For proteins coming from datasets derived from PSD (detergent-resistant synaptic junctions) preparations without defined selection / enrichment of the pre- or postsynaptic compartment we cannot assign these proteins to excitatory and/or inhibitory nor to the presynapse or / and postsynapse without further information.. Experimental description: Briefly adult mouse brains (2-16 months, 20 animals, 10 g wet weight) were homogenized ... p. 915

Annotated activities:
1. activity of Rps9 [PMID 16452087]
   occurs in: synapse (part of brain) [PMID 16452087]

Gene products: Rps9